EC 6.3.2.52: jasmonoyl-L-amino acid ligase (BRENDA)
MetaCyc pathways: jasmonoyl-amino acid conjugates biosynthesis I; jasmonoyl-amino acid conjugates biosynthesis II

Guranowski, A.; Miersch, O.; Staswick, P.; Suza, W.; Wasternack, C. Substrate specificity and products of side-reactions catalyzed by jasmonate amino acid synthetase (JAR1) (2007), FEBS Lett., 581, 815-820 .
Organisms: Arabidopsis thaliana
Natural substrates and products: ATP + jasmonate + an L-amino acid -> AMP + diphosphate + a jasmonoyl-L-amino acid
Substrates and products: ATP + (+)-jasmonate + L-Ile -> AMP + diphosphate + jasmonoyl-L-Ile (very low activity); ATP + (+/-)-jasmonate + L-Ile -> AMP + diphosphate + jasmonoyl-L-Ile; ATP + (-)-jasmonate + L-Ile -> AMP + diphosphate + jasmonoyl-L-Ile (the rate of synthesis of (-)-jasmonate is about 100fold faster than for (+)-jasmonate. Diadenosine tetraphosphate cannot substitute ATP); ATP + 9,10-dihydro-jasmonate + L-Ile -> ?; the rate of conjugation with 12-hydroxy-jasmonate and 3-oxo-2-(2Z-pentenyl)cyclopentane-1-butyric acid is about 1-2% that for jasmonate. The enzyme shows no activity with (+/-)-12-oxo-phytodienoic acid, 3-oxo-2-(2Z-pentenyl)cyclopentane-1-hexanoate, and 3-oxo-2-(2Z-pentenyl)cyclopentane-1-octanoate
Cofactors: ATP
Metals and ions: Mg2+ (required)
Specific activity: 0.00024 µmol/min/mg (using (+)-jasmonate as substrate, at pH 8.6 and 25°C); 0.00756 µmol/min/mg (using 9,10-dihydro-jasmonate as substrate, at pH 8.6 and 25°C); 0.0105 µmol/min/mg (using (+/-)-jasmonate as substrate, at pH 8.6 and 25°C); 0.0298 µmol/min/mg (using (-)-jasmonate as substrate, at pH 8.6 and 25°C)
Cloning: expressed in Escherichia coli BL21(DE3) cells
Names used: JAR1; jasmonate:amino acid synthetase

Swain, S.; Jiang, H.; Hsieh, H. FAR-RED INSENSITIVE 219/JAR1 contributes to shade avoidance responses of Arabidopsis seedlings by modulating key shade signaling components (2017), Front. Plant Sci., 8, 1901 .
Organisms: Arabidopsis thaliana
Natural substrates and products: ATP + jasmonate + an L-amino acid -> AMP + diphosphate + a jasmonoyl-L-amino acid
Function: physiological function (the enzyme negatively regulates shade-induced hypocotyl elongation and gene expression in Arabidopsis seedlings in response to shade)
Localisation: cytoplasm
Source tissue: leaf; seedling
Names used: FIN219; JAR1

Meesters, C.; Mönig, T.; Oeljeklaus, J.; Krahn, D.; Westfall, C.; Hause, B.; Jez, J.; Kaiser, M.; Kombrink, E. A chemical inhibitor of jasmonate signaling targets JAR1 in Arabidopsis thaliana (2014), Nat. Chem. Biol., 10, 830-836 .
Organisms: Arabidopsis thaliana
Protein: JAR1 (Q9SKE2)
Natural substrates and products: ATP + jasmonate + L-Ile -> AMP + diphosphate + jasmonoyl-L-Ile
Inhibitors (-): jarin-1; jarin-2; jarin-3
IC50: 0.0038 mM for jarin-1 (pH and temperature not specified in the publication)
Names used: JA-Ile synthetase; JAR1; jasmonoyl-L-isoleucine synthetase

Vandoorn, A.; Bonaventure, G.; Schmidt, D.; Baldwin, I. Regulation of jasmonate metabolism and activation of systemic signaling in Solanum nigrum COI1 and JAR4 play overlapping yet distinct roles (2011), New Phytol., 190, 640-652 .
Organisms: Solanum nigrum
Protein: JAR4 (F6KIF4)
Natural substrates and products: ATP + jasmonate + L-Ile -> AMP + diphosphate + jasmonoyl-L-Ile
Names used: JAR4; jasmonate-resistant 4

Staswick, P.; Tiryaki, I.; Rowe, M. Jasmonate response locus JAR1 and several related Arabidopsis genes encode enzymes of the firefly luciferase superfamily that show activity on jasmonic, salicylic, and indole-3-acetic acids in an assay for adenylation (2002), Plant Cell, 14, 1405-1415 .
Organisms: Arabidopsis thaliana
Protein: JAR1 (Q9SKE2) (ecotype Columbia)
Natural substrates and products: ATP + jasmonate + an L-amino acid -> AMP + diphosphate + a jasmonoyl-L-amino acid (specific substrate)
Function: physiological function (the enzyme is not required for far-red light response)
Source tissue: seedling
Subunits: x * 95000, GST-tagged enzyme, SDS-PAGE
Cloning: expressed in Escherichia coli BL21(DE3) cells
Names used: JAR1

Staswick, P.; Tiryaki, I. The oxylipin signal jasmonic acid is activated by an enzyme that conjugate it to isoleucine in Arabidopsis W inside box sign (2004), Plant Cell, 16, 2117-2127 .
Organisms: Arabidopsis thaliana
Natural substrates and products: ATP + jasmonate + L-Ile -> AMP + diphosphate + jasmonoyl-L-Ile
Substrates and products: ATP + 12-oxophytodienoate + L-Ile -> AMP + diphosphate + 12-oxophytodienoyl-L-Ile (low activity); ATP + 13-hydroperoxylinolenoate + L-Ile -> AMP + diphosphate + 13-hydroperoxylinolenoyl-L-Ile (low activity); ATP + 3-oxocyclopentane octanoate + L-Ile -> AMP + diphosphate + 3-oxocyclopentane octanoyl-L-Ile (low activity); ATP + jasmonate + L-Ile -> AMP + diphosphate + jasmonoyl-L-Ile (highest activity); ATP + linolenate + L-Ile -> AMP + diphosphate + linolenoyl-L-Ile (low activity)
Function: physiological function (the enzyme is required to activate jasmonate for optimal signaling in Arabidopsis)
Source tissue: leaf
Cloning: expressed in Escherichia coli BL21(DE3) cells
Names used: JA-amino synthetase; JAR1

Kang, J.; Wang, L.; Giri, A.; Baldwin, I. Silencing threonine deaminase and JAR4 in Nicotiana attenuata impairs jasmonic acid-isoleucine-mediated defenses against Manduca sexta (2006), Plant Cell, 18, 3303-3320 .
Organisms: Nicotiana attenuata
Protein: JAR4 (A1BNG5)
Natural substrates and products: ATP + jasmonate + L-Ile -> AMP + diphosphate + jasmonoyl-L-Ile
Function: malfunction (enzyme silencing impairs jasmonic acid-isoleucine-mediated defenses against Manduca sexta)
Names used: JAR4; jasmonoyl-L-amino-acid-synthetase

Kawamura, Y.; Takenaka, S.; Hase, S.; Kubota, M.; Ichinose, Y.; Kanayama, Y.; Nakaho, K.; Klessig, D.; Takahashi, H. Enhanced defense responses in Arabidopsis induced by the cell wall protein fractions from Pythium oligandrum require SGT1, RAR1, NPR1 and JAR1 (2009), Plant Cell Physiol., 50, 924-934 .
Organisms: Arabidopsis thaliana
Protein: JAR1 (Q9SKE2)
Natural substrates and products: ATP + jasmonate + an L-amino acid -> AMP + diphosphate + a jasmonoyl-L-amino acid
Function: physiological function (the enzyme plays a role in enhanced defense responses in Arabidopsis induced by the cell wall protein fractions from Pythium oligandrum)
Names used: JAR1

Staswick, P.; Yuen, G.; Lehman, C. Jasmonate signaling mutants of Arabidopsis are susceptible to the soil fungus Pythium irregulare (1998), Plant J., 15, 747-754 .
Organisms: Arabidopsis thaliana
Natural substrates and products: ATP + jasmonate + an L-amino acid -> AMP + diphosphate + a jasmonoyl-L-amino acid
Function: physiological function (the enzyme is involved in resistance to the soil fungus Pythium irregulare)
Source tissue: seedling
Names used: JAR1

Kishimoto, K.; Matsui, K.; Ozawa, R.; Takabayashi, J. ETR1-, JAR1- and PAD2-dependent signaling pathways are involved in C6-aldehyde-induced defense responses of Arabidopsis (2006), Plant Sci., 171, 415-423 .
Organisms: Arabidopsis thaliana
Natural substrates and products: ATP + jasmonate + an L-amino acid -> AMP + diphosphate + a jasmonoyl-L-amino acid
Function: physiological function (the enzyme-dependent jasmonate signaling pathway is involved in C6-aldehyde-induced defense responses of Arabidopsis)
Expression: up-regulated (the enzyme-dependent jasmonate signaling pathway is activated upon exposing Arabidopsis to (E)-2-hexenal or (Z)-3-hexenal)
Names used: JAR1; jasmonoyl-L-amino-acid-synthetase

Wang, L.; Halitschke, R.; Kang, J.; Berg, A.; Harnisch, F.; Baldwin, I. Independently silencing two JAR family members impairs levels of trypsin proteinase inhibitors but not nicotine (2007), Planta, 226, 159-167 .
Organisms: Nicotiana attenuata
Natural substrates and products: ATP + jasmonate + an L-amino acid -> AMP + diphosphate + a jasmonoyl-L-amino acid
Substrates and products: ATP + (-)-jasmonate + L-Gln -> AMP + diphosphate + jasmonoyl-L-Gln; ATP + (-)-jasmonate + L-Ile -> AMP + diphosphate + jasmonoyl-L-Ile; ATP + (-)-jasmonate + L-Leu -> AMP + diphosphate + jasmonoyl-L-Leu; ATP + (-)-jasmonate + L-Val -> AMP + diphosphate + jasmonoyl-L-Val; no activity with 1-aminocyclopropane-1-carboxylic acid, L-Me, or L-Trp
Function: physiological function (the enzyme plays a role in herbivore defense)
Expression: up-regulated (enzyme transcripts are strongly elicitated by wounding and treatment with Manduca sexta oral secretions)
Source tissue: leaf
Names used: JAR4; JAR6

Suza, W.; Staswick, P. The role of JAR1 in jasmonoyl-L-isoleucine production during Arabidopsis wound response (2008), Planta, 227, 1221-1232 .
Organisms: Arabidopsis thaliana
Protein: ecotype Col-0
Natural substrates and products: ATP + (-)-jasmonate + L-Ile -> AMP + diphosphate + jasmonoyl-L-Ile (L-Ile is the preferred amino acid)
Substrates and products: ATP + (-)-jasmonate + L-Leu -> AMP + diphosphate + jasmonoyl-L-Leu; ATP + (-)-jasmonate + L-Phe -> AMP + diphosphate + jasmonoyl-L-Phe; ATP + (-)-jasmonate + L-Val -> AMP + diphosphate + jasmonoyl-L-Val
KM: 0.03 mM for L-Ile (at pH 8.6 and 25°C); 0.19 mM for (-)-jasmonate (at pH 8.6 and 25°C); 1.84 mM for L-Phe (at pH 8.6 and 25°C); 1.93 mM for L-Leu (at pH 8.6 and 25°C); 2.49 mM for L-Val (at pH 8.6 and 25°C)
Expression: up-regulated (the enzyme transcript increases dramatically in wounded tissue, reaching a maximum after about 1 h)
Source tissue: flower; leaf; root; seedling; shoot
Cloning: expressed in Escherichia coli BL21(DE3) cells
Names used: JAR1; jasmonate: amino acid synthetase